A biochemical reaction

[Equation]
FMN + H2O <=> Riboflavin + Orthophosphate

[Compounds]
  H2O (C00001, H2O)
  Orthophosphate (C00009, H3PO4)
  FMN (C00061, C17H21N4O9P)
  Riboflavin (C00255, C17H20N4O6)

[Substrate-product pairs]
  FMN / Riboflavin (RC00017)

[Pathways]
  Riboflavin metabolism (map00740)
  Metabolic pathways (map01100)

This reaction is riboflavin-5-phosphate phosphohydrolase.
KEGG reaction R00548

[Enzymes]
  FMN hydrolase (EC 3.1.3.102)
  acid phosphatase (EC 3.1.3.2)

[Orthologs]
  acid phosphatase (PHO, K01078): budding yeast PHO3, DIA3
  4-phytase / acid phosphatase (appA, K01093): E. coli appA
  acid phosphatase (class B) (aphA, K03788): E. coli aphA
  acid phosphatase (class A) (phoN, K09474)
  tartrate-resistant acid phosphatase type 5 (ACP5, K14379): human ACP5; Arabidopsis PAP3, AT1G25230, PAP7, PAP8, PAP17
  low molecular weight phosphotyrosine protein phosphatase (ACP1, K14394): human ACP1; budding yeast LTP1
  lysosomal acid phosphatase (ACP2, K14410): human ACP2, ACP3, ACP4
  FMN hydrolase / 5-amino-6-(5-phospho-D-ribitylamino)uracil phosphatase (FHY1, K20860): Arabidopsis FHY1
  FMN hydrolase / 5-amino-6-(5-phospho-D-ribitylamino)uracil phosphatase (ybjI, K20861): E. coli ybjI
  FMN hydrolase / 5-amino-6-(5-phospho-D-ribitylamino)uracil phosphatase (yigB, K20862): E. coli yigB
  riboflavin kinase / FMN hydrolase (FHY, K20884): Arabidopsis FMN/FHY
  repressible acid phosphatase (PHO5_11_12, K23458): budding yeast PHO11, PHO5, PHO12

[Cross-references]
  RHEA: 35590
